Curated chemical-gene interactions, Comparative Toxicogenomics Database
Organism: Oreochromis niloticus

Effects on cell and tissue processes:
- [Copper Sulfate affects glucose homeostasis] which results in increased abundance of the compound, in Serum (PMID 21229307)
- [cypermethrin affects glucose homeostasis] which results in increased abundance of the compound, in Serum (PMID 21229307)
- [lead nitrate affects glucose homeostasis] which results in increased abundance of the compound, in Serum (PMID 21229307)

Compound: Blood Glucose (MeSH D001786)
